IMP3: pathway-derived functional interactions
Reactome functional interaction network. Organism: Homo sapiens.

IMP3 is acted on by [activation, catalysis] EXOSC10, EXOSC5, MTREX, XRN2.
IMP3 is acted on by [activation, same complex, shared input] FCF1, HEATR1, NOL11, NOL6, RPS14, RPS2, RPS6, RPS7, RPS9, RRP36, RRP7A, UTP15, UTP18, UTP4, WDR43, WDR75.
IMP3 is acted on by [activation] BOP1, FTSJ3, NCL, NIP7, NOL12, RBM28, RPS11, RPS13, RPS15A, RPS16, RPS23, RPS24, RPS27, RPS27L, RPS28, RPS3A, RPS5, RPS8, RRP1.
IMP3 is acted on by [catalysis] C1D, EXOSC1, EXOSC2, EXOSC3, EXOSC4, EXOSC6, EXOSC7, EXOSC8, EXOSC9, MPHOSPH6.
IMP3 is functionally linked, without direction, to [same complex] BMS1, DCAF13, DDX47, DDX49, DDX52, DHX37, EMG1, FBL, IMP4, KRR1, MPHOSPH10, NOC4L, NOP14, NOP56, NOP58, PDCD11, PWP2, RCL1, RRP9, SNU13, TBL3, UTP11, UTP14A, UTP20, UTP25, UTP3, UTP6, WDR3, WDR36, WDR46.